TSPAN1
Organism: Homo sapiens
Identifier: O60635
Protein name: Tetraspanin-1

Regulation collected from pathway and interaction resources:
- MDK (Midkine) acts on TSPAN1 [CellTalkDB, Cellinker, EMBRACE, Fantom5, HPRD, Ramilowski2015, connectomeDB2020, iTALK; PMID 18851943]
- hsa-miR-454-3p;hsa-miR-454 targets the mRNA of TSPAN1 [miRTarBase; PMID 32972302]
- hsa-miR-454-5p;hsa-miR-454* targets the mRNA of TSPAN1 [miRTarBase; PMID 32972302]
- hsa-miR-573 targets the mRNA of TSPAN1 [miRTarBase; PMID 26054975]
- Binding partners, no direction known: ITGA5 [Adhesome, Wang; PMID 10427099]; PRKCA [Adhesome, Wang; PMID 11325968]

Intercellular roles and location: adhesion, cell adhesion, cell surface, extracellular, intracellular, intracellular intercellular related, ligand, plasma membrane, plasma membrane transmembrane, receptor, transmembrane